Organism: Homo sapiens

Steps:

(1) Oxidation/reduction
Fumaric acid + Ubiquinol <=> Ubiquinone + Succinic acid
Location: cell
Catalyst: SDHA | SDHB
Where:
  Ubiquinone = ubiquinones

Genes (2): SDHA, SDHB

Name of the pathway: Succinic acid + Ubiquinone = Fumaric acid + Ubiquinol ( Tyrosine metabolism )
INOH (Pathway Commons 12) MI0020676